MNXR187475: reaction in the MetaNetX namespace

Reaction: 2 Reduced flavin (MNXM728242) + O2 (MNXM735438) + strictosamide ketolactam (MNXM819024) = 2 Flavin (MNXM729101) + Pumiloside (MNXM7720) + 3 H2O (WATER)
Not balanced or not checked.

The same reaction in each source database:
- ModelSEED rxn47497: O2 + 2 Reduced flavin + strictosamide ketolactam = 3 H2O + 2 H+ + 2 Flavin + Pumiloside
